Cell division protein FtsP (ftsP, b3017, UniProt P26648)

Organism: Escherichia coli K-12 MG1655
General function: FtsZ-dependent cytokinesis
Specific function: Cell division protein that is required for growth during stress conditions. May be involved in protecting or stabilizing the divisomal assembly under conditions of stress.

Gene Ontology
Function: cell division; cell division site; copper ion binding; FtsZ-dependent cytokinesis; outer membrane-bounded periplasmic space; oxidoreductase activity